Organism: Nitrosospira multiformis (strain ATCC 25196 / NCIMB 11849 / C 71)

Member: tRNA-cytidine(32) 2-sulfurtransferase, gene ttcA (Nmul_A0509), UniProt Q2YBQ4, EC 2.8.1.-
  cytidine(32) in tRNA + S-sulfanyl-L-cysteinyl-[cysteine desulfurase] + AH2 + ATP => 2-thiocytidine(32) in tRNA + L-cysteinyl-[cysteine desulfurase] + A + AMP + diphosphate + H(+) [RHEA:57048]
  Cofactors: Mg(2+), [4Fe-4S] cluster
  Location: Cytoplasm
  Evidence for the pathway: by sequence model

Pathway: tRNA modification in Nitrosospira multiformis (strain ATCC 25196 / NCIMB 11849 / C 71).
